Organism: Arabidopsis thaliana
Source: AraCyc 15.0

Reaction steps:
1. 2 glutathione + an oxidized glutaredoxin => glutathione disulfide + a reduced glutaredoxin (EC 1.8.4; spontaneous)
   follows step 2
2. glutathione disulfide + NADPH + H+ => 2 glutathione + NADP+ (EC 1.8.1.7)
   enzyme: glutathione-disulfide reductase, encoded by GR2 (AT3G54660.1); Km glutathione disulfide 44 µM, NADPH 5 µM; evidence: experimental
   enzyme: glutathione-disulfide reductase, encoded by AT3G24170.1, AT3G21460.1, AT2G47870.1; evidence: computational

Genes (4): GR, GR1, AT3G21460, AT2G47870

This is the pathway glutathione-glutaredoxin redox reactions

Identifier: GLUT-REDOX-PWY
Pathway class: Reductant Biosynthesis
Evidence: experimental

Summary:
General background Thiols play several major roles in the cell; they help maintain the redox balance, keep a reduced environment, fight reactive oxygen and nitrogen species, and they are involved in the detoxification of many other toxins and stress-inducing factors (see glutathione-mediated detoxification ). In most organisms, the major thiol is the tripeptide glutathione (γ-Glu-Cys-Gly, known as GSH).

Most of the glutathione pool is kept in its reduced form. For example, in E. coli, the ratio of reduced to oxidized glutathione is 200:1[PMID 11544348]. The functionality of GSH largely depends on its being in a reduced form.

About this pathway

Oxidative damage to proteins often results in the formation of mixed disulfides within the polypetides. A primary defense against this damage is mediated by the action of GSH-dependent thiol-disulfide oxidoreductases, also called thioltransferases and best known as glutaredoxins (Grx). These proteins reduce the protein disulfide groups back to their native form [PMID 9571241]. At least one functional glutathione disulfide reductase has been identified in Arabidopsis. 

The glutaredoxins, which are oxidized during this process, are reduced back to active form with electrons that are donated by reduced GSH molecules. In this reaction, two molecules of the reduced form GSH are oxidized, condensing into the single molecule glutathione disulfide. The disulfide is reduced back into two individual GSH molecules by the action of the enzyme glutathione reductase. 

Another redox cycle involving glutathione, which is found in eukaryotic organisms, is described in glutathione-peroxide redox reactions.
